Phaseic Acid Biosynthesis (SMP0012032, PW012893)

Organism: Arabidopsis thaliana
Category: Metabolite Pathway / Metabolic

Summary
Phaseic acid biosynthesis is a pathway that begins in the chloroplast and ends in the cytosol by which violaxanthin becomes phaseic acid (PA) and its derivative dihydrophaseic acid (DPA), synthesizing abscisic acid in the process. PA and DPA are inactive forms of abscisic acid whose synthesis provides a mechanism for controlling abscisic acid concentration. First, neoxanthin synthase catalyzes the opening of the violaxanthin epoxide ring to form neoxanthin. Second, a yet unidentified neoxanthin isomerase is theorized to isomerize neoxanthin to 9'-cis-neoxanthin. Third, 9-cis-epoxycarotenoid dioxygenase (NCED) uses oxygen to cleave 9'-cis-neoxanthin to form xanthoxin and C25-allenic-apo-aldehyde. This enzyme requires Fe2+ as a cofactor. Next, a xanthoxin transporter is theorized to export xanthoxin from the chloroplast into the cytosol to continue abscisic acid biosynthesis, but it has yet to be discovered. Fourth, xanthoxin dehydrogenase, located in the cytosol, catalyzes the conversion of xanthoxin and NAD to abscisic aldehyde, NADH, and a proton with the help of a molybdenum cofactor (MoCo). Fifth, abscisic-aldehyde oxidase converts abscisic aldehyde, water, and oxygen into hydrogen peroxide, hydrogen ion, and abscisic acid. Sixth, abscisic acid 8'-hydroxylase / abscisic acid 9'-hydroxylase uses NADPH, oxygen, and a proton to convert abscisic acid into 8'-hydroxyabscisate and water. Seventh, 8'-hydroxyabscisate spontaneously becomes phaseic acid. Eighth, the predicted enzyme phaseic acid reductase (coloured orange in the image) is theorized to catalyze the conversion of phaseic acid into dihydroxyphaseic acid.

Reactions and transport
1. Violaxanthin => Neoxanthin; catalyst: neoxanthin synthase (NSY); EC 5.3.99.9; in Chloroplast
2. Neoxanthin => 9'-cis-neoxanthin; catalyst: neoxanthin isomerase (?); EC 5.2.1.-; in Chloroplast
3. Oxygen + 9'-cis-neoxanthin => xanthoxin + C25-allenic-apo-aldehyde; catalyst: NCED (NCED9); EC 1.13.11.51; in Chloroplast
4. Transport: xanthoxin [Chloroplast] => xanthoxin [Cytosol]; transporter: xanthoxin transporter (?)
5. NAD + xanthoxin => Hydrogen Ion + abscisic aldehyde + NADH; catalyst: xanthoxin dehydrogenase (ABA2); EC 1.1.1.288; in Cytosol
6. Oxygen + abscisic aldehyde + Water => (S)-Abscisic acid + Hydrogen Ion + Hydrogen peroxide; catalyst: Abscisic-aldehyde oxidase (AAO3); EC 1.2.3.14; in Cytosol
7. (S)-Abscisic acid + Hydrogen Ion + Oxygen + NADPH => 8'-hydroxyabscisate + Water + NADP; catalyst: abscisic acid 8'-hydroxylase / abscisic acid 9'-hydroxylase 1 (CYP707A1); EC 1.14.13.93
8. 8'-hydroxyabscisate => phaseic acid; spontaneous
9. phaseic acid + reduced electron acceptor => Dihydrophaseic acid + oxidized electron acceptor; catalyst: phaseic acid reductase (?); EC 1.1.1.-

Linked pathways
zeaxanthin, antheraxanthin and violaxanthin interconversion via Violaxanthin

Proteins
abscisic acid 8'-hydroxylase / abscisic acid 9'-hydroxylase 1 (CYP707A1, Q949P1); phaseic acid reductase (?, Z0Z000); xanthoxin transporter (?, Z0Z000); NCED (NCED9, Q9M9F5); neoxanthin isomerase (?, Z0Z000); xanthoxin dehydrogenase (ABA2, Q9C826); neoxanthin synthase (NSY, Q9LWA6); Abscisic-aldehyde oxidase (AAO3, Q7G9P4)

Metabolites
(S)-Abscisic acid; 8'-hydroxyabscisate; 9'-cis-neoxanthin; C25-allenic-apo-aldehyde; Dihydrophaseic acid; Hydrogen Ion; Hydrogen peroxide; NAD; NADH; NADP; NADPH; Neoxanthin; Oxygen; Violaxanthin; Water; abscisic aldehyde; oxidized electron acceptor; phaseic acid; reduced electron acceptor; xanthoxin

References
PMID 15862093, PMID 24273463, PMID 11029576, PMID 10995464, PMID 22660326, PMID 16412079, PMID 11130712, PMID 27862469, PMID 12172025, PMID 15064376, PMID 11050171, PMID 15574845, PMID 16543410, PMID 15064374